GntR regulon
Aggregatibacter aphrophilus NJ8700, RegPrecise 3

Biological process: Gluconate utilization
Effector: Gluconate
Regulator family: LacI
Regulator locus tag: NT05HA_1090
Regulog: GntR - Pasteurellales
Regulator type: Transcription factor
Regulation mode: repressor
Size: 2 genes in 2 operons
Method: comparative genomics reconstruction; positions are relative to the first gene's start codon

Regulated operons:
- gntU. Sites: AAATGTTATCGGTAACAATC at -171 (score 5.9); GTATGTTACCAGTAACATTT at -40 (score 6.2). Genes: gntU (NT05HA_1087): Low-affinity gluconate transporter.
- gntK. Sites: AAATGTTACTGGTAACATAC at -195 (score 6.2); GATTGTTACCGATAACATTT at -64 (score 5.9). Genes: gntK (NT05HA_1088): Thermoresistant gluconokinase (EC 2.7.1.12).
